A compound

[Properties]
* Formula: C28H44O
* Exact mass: 396.3392
* Mol weight: 396.65

[Reactions]
* 4alpha-Methylzymosterol-4-carboxylate + NADP+ <=> this compound + NADPH + H+ + CO2 (R07494, EC 1.1.1.170)
* this compound + NADPH + H+ <=> 4alpha-Methylzymosterol + NADP+ (R07495, EC 1.1.1.270)

[Pathways]
* Steroid biosynthesis (map00100)
* Metabolic pathways (map01100)
* Biosynthesis of secondary metabolites (map01110)

[Modules]
* Cholesterol biosynthesis, FPP => cholesterol (M00101)
* Ergocalciferol biosynthesis, FPP => ergosterol/ergocalciferol (M00102)

[Classification]
* Lipids > ST  Sterol lipids > ST01 Sterols > ST0101 Cholesterol and derivatives

This compound is 3-Keto-4-methylzymosterol.
KEGG compound C15816

[Cross-references]
* PubChem: 47205141
* ChEBI: 181923 50593
* LIPIDMAPS: LMST01010167
* J-GLOBAL: J1.817.124D
